Reaction: diphosphate [side 1] + Na(+) [side 1] + H2O [side 1] = H(+) [side 1] + Na(+) [side 2] + 2 phosphate [side 1]
Mass and charge balanced. Transport between compartments.
Compounds:
- diphosphate (MNXM11; chebi:33019), HO7P2, charge -3, SMILES [H]OP(=O)([O-])OP(=O)([O-])[O-]
- Na(+) (MNXM27; chebi:29101), Na, charge 1, SMILES [Na+]
- H2O (WATER; mnx:WATER), H2O, charge 0, SMILES [H]O[H]
- H(+) (MNXM1; mnx:PROTON), H, charge 1, SMILES [H+]
- phosphate (MNXM9; chebi:43474), HO4P, charge -2, SMILES [H]OP(=O)([O-])[O-]

The same reaction in each source database:
- BiGG: H+ [cytosol] + 2 Phosphate [cytosol] + Sodium [extracellular] = H2O H2O [cytosol] + Sodium [cytosol] + Diphosphate [cytosol]
- MetaCyc: diphosphate [inside] + H2O [inside] + Na+ [inside] => 2 phosphate [inside] + H+ [inside] + Na+ [outside]

Names: Inorganic diphosphatase (sodium translocation); Na(+)-exporting diphosphatase
EC numbers: 7.2.3.1 (Na(+)-exporting diphosphatase)
Source identifiers: BiGG PPANA, MetaCyc RXN-21066
MetaNetX MNXR103072
